Malonyl-CoA biosynthesis in Nitratiruptor sp. (strain SB155-2)

Class: Lipid metabolism

Sub-pathway: malonyl-CoA from acetyl-CoA
Step 1 of 1: Acetyl-coenzyme A carboxylase carboxyl transferase subunit alpha, gene accA (NIS_0316), UniProt A6Q1S1, EC 2.1.3.15
  N(6)-carboxybiotinyl-L-lysyl-[protein] + acetyl-CoA = N(6)-biotinyl-L-lysyl-[protein] + malonyl-CoA [RHEA:54728]
  Location: Cytoplasm
  Function: Component of the acetyl coenzyme A carboxylase (ACC) complex. First, biotin carboxylase catalyzes the carboxylation of biotin on its carrier protein (BCCP) and then the CO(2) group is transferred by the carboxyltransferase to acetyl-CoA to form malonyl-CoA.
  Evidence for the pathway: by sequence model
